d-Glucuronate degradation pathway in Homo sapiens illustrating the different metabolites associated with the pathway (https://biocyc.org)
Metabolomics Profiles of Smokers from Two Ethnic Groups with Differing Lung Cancer Risk. Romel Dator, et al. Chem Res Toxicol. 2020 Aug 17;33(8):2087-2098. PMC7434657, F3

d-Glucuronate degradation pathway in Homo sapiens illustrating the different metabolites associated with the pathway (https://biocyc.org). The metabolites implicated in the pathway are down-regulated in AA compared to whites (https://humancyc.org/HUMAN/NEW-IMAGE?type=PATHWAY=PWY-5525=3).
